TRNA modification in Deinococcus radiodurans (strain ATCC 13939 / DSM 20539 / JCM 16871 / CCUG 27074 / LMG 4051 / NBRC 15346 / NCIMB 9279 / VKM B-1422 / R1)

Class: tRNA modification

Member: tRNA-cytidine(32) 2-sulfurtransferase, gene ttcA (DR_0480), UniProt Q9RX35, EC 2.8.1.-
  cytidine(32) in tRNA + S-sulfanyl-L-cysteinyl-[cysteine desulfurase] + AH2 + ATP => 2-thiocytidine(32) in tRNA + L-cysteinyl-[cysteine desulfurase] + A + AMP + diphosphate + H(+) [RHEA:57048]
  Cofactors: Mg(2+), [4Fe-4S] cluster
  Location: Cytoplasm
  Evidence for the pathway: by sequence model
